Relations of Homo sapiens AHDC1 in Comparative Toxicogenomics Database, through Pathway Commons
Pathway Commons computed the links between genes from records about chemicals. Many just mean that two genes share a chemical or a treatment in the cited papers.

AHDC1 is affected by 2-palmitoylglycerol [PMID 37199045]; CGP 52608 [PMID 28238834]; Delta(9)-tetrahydrocannabinol [PMID 29691375]; FR900359 [PMID 37730182]; Resveratrol [PMID 23557933]; all-trans-retinoic acid [PMID 33167477]; aristolochic acid A [PMID 33212167]; benzo[a]pyrene [PMID 27901495]; benzo[e]pyrene [PMID 30157460]; bisphenol A [PMID 30816183, 31601247, 32156529, 33221593, 34947998, 36232920]; cadmium atom [PMID 35301059]; caffeine [PMID 35688186]; cisplatin [PMID 27392435, 27594783]; dicrotophos [PMID 28302478]; doxorubicin [PMID 29803840]; hexadecanoic acid [PMID 28073184]; methapyrilene [PMID 30157460]; nickel sulfate [PMID 18651567]; paracetamol [PMID 22230336]; sodium arsenite [PMID 29301061, 32844245]; sunitinib [PMID 31533062]; urethane [PMID 28818685].
AHDC1 is in a complex with RORA.